Pyrimidine metabolism in Corynebacterium striatum
Subsystem of iCstr1197FB23 (BioModels MODEL2304270003), a genome-scale metabolic model of Corynebacterium striatum. It holds 38 reactions and 34 genes.

reaction | equation | compartment | EC | gene rule | PMID
CBPS: Carbamoyl-phosphate synthase (glutamine-hydrolysing) | 2 ATP + L-Glutamine + H2O + Bicarbonate -> 2 ADP + Carbamoyl phosphate + L-Glutamate + 2 H+ + Phosphate | default | 6.3.5.5 | I6J27_09965 and I6J27_09970 | -
ASPCT: Aspartate carbamoyltransferase | L-Aspartate + Carbamoyl phosphate -> N-Carbamoyl-L-aspartate + H+ + Phosphate | default | 2.1.3.2 | I6J27_09980 | -
DHORTS: Dihydroorotase | (S)-Dihydroorotate + H2O <-> N-Carbamoyl-L-aspartate + H+ | default | 3.5.2.3 | I6J27_09975 | -
CYTK1: Cytidylate kinase (CMP) | ATP + CMP <-> ADP + CDP | default | 2.7.4.14, 2.7.4.25 | I6J27_09255 | -
NDPK3: Nucleoside-diphosphate kinase (ATP:CDP) | ATP + CDP <-> ADP + CTP | default | 2.7.4.6 | I6J27_06250 | -
NTP5: Nucleoside-triphosphatase (CTP) | CTP + H2O -> CDP + H+ + Phosphate | default | 3.6.1.15, 3.6.1.5 | I6J27_12565 or I6J27_05600 | -
RNDR3: Ribonucleoside-diphosphate reductase (CDP) | CDP + Reduced thioredoxin -> DCDP + H2O + Oxidized thioredoxin | default | 1.17.4.1 | I6J27_03315 or I6J27_03920 or I6J27_05520 or I6J27_06155 or (I6J27_05525 and I6J27_05535) or (I6J27_05525 and I6J27_06145) | -
CYTK2: Cytidylate kinase (dCMP) | ATP + DCMP <-> ADP + DCDP | default | 2.7.4.13, 2.7.4.14, 2.7.4.25 | I6J27_09255 | -
NDPK7: Nucleoside-diphosphate kinase (ATP:dCDP) | ATP + DCDP <-> ADP + DCTP | default | 2.7.4.6 | I6J27_06250 | -
DCTPD: DCTP deaminase | DCTP + H2O + H+ -> DUTP + Ammonium | default | 3.5.4.13 | I6J27_04460 | -
DUTPDP: DUTP diphosphatase | DUTP + H2O -> DUMP + H+ + Diphosphate | default | 3.6.1.-, 3.6.1.23, 3.6.1.9 | I6J27_08610 or I6J27_11520 | -
NTD1: 5'-nucleotidase (dUMP) | DUMP + H2O -> Deoxyuridine + Phosphate | default | 3.1.3.5, 3.1.3.89 | I6J27_03130 | -
TMDS: Thymidylate synthase | DUMP + 5,10-Methylenetetrahydrofolate -> 7,8-Dihydrofolate + DTMP | default | 2.1.1.45 | I6J27_12110 | -
DTMPK: DTMP kinase | ATP + DTMP <-> ADP + DTDP | default | 2.7.4.12, 2.7.4.13, 2.7.4.9 | I6J27_12615 | -
NDPK4: Nucleoside-diphosphate kinase (ATP:dTDP) | ATP + DTDP <-> ADP + DTTP | default | 2.7.4.6 | I6J27_06250 | -
NTPP7: Nucleoside triphosphate pyrophosphorylase (dttp) | DTTP + H2O -> DTMP + H+ + Diphosphate | default | 3.6.1.19, 3.6.1.9 | I6J27_11520 or I6J27_13260 | -
NTD5: 5'-nucleotidase (dTMP) | DTMP + H2O -> Phosphate + Thymidine | default | 3.1.3.35, 3.1.3.5, 3.1.3.89 | I6J27_03130 | -
TMDS3: Thymidylate synthase (FAD dependent) | DUMP + H+ + 5,10-Methylenetetrahydrofolate + NADPH -> DTMP + NADP+ + 5,6,7,8-Tetrahydrofolate | default | 2.1.1.148 | I6J27_08120 | -
NDPK6: Nucleoside-diphosphate kinase (ATP:dUDP) | ATP + DUDP <-> ADP + DUTP | default | 2.7.4.6 | I6J27_06250 | -
NTPP3: Nucleoside triphosphate pyrophosphorylase (dctp) | DCTP + H2O -> DCMP + H+ + Diphosphate | default | 3.6.1.12, 3.6.1.65, 3.6.1.9 | I6J27_10070 or I6J27_11520 | -
NTPP4: Nucleoside triphosphate pyrophosphorylase (ctp) | CTP + H2O -> CMP + H+ + Diphosphate | default | 3.6.1.65, 3.6.1.8, 3.6.1.9 | I6J27_10070 or I6J27_11520 | -
RNTR3: Ribonucleoside triphosphate reductase  CTP | CTP + Reduced thioredoxin -> DCTP + H2O + Oxidized thioredoxin | default | 1.17.4.2 | I6J27_00475 or I6J27_05520 | -
MCSNAH: 5-Methylcytosine aminohydrolase | 5-Methylcytosine + H2O + H+ -> Ammonium + Thymine | default | 3.5.4.1 | I6J27_02250 | -
NDPK2: Nucleoside-diphosphate kinase (ATP:UDP) | ATP + UDP <-> ADP + UTP | default | 2.7.4.6 | I6J27_06250 | -
CTPS1: CTP synthase  NH3 | ATP + Ammonium + UTP -> ADP + CTP + 2 H+ + Phosphate | default | 6.3.4.2 | I6J27_07040 | -
CTPS2: CTP synthase (glutamine) | ATP + L-Glutamine + H2O + UTP -> ADP + CTP + L-Glutamate + 2 H+ + Phosphate | default | 6.3.4.2 | I6J27_07040 | -
NTPP8: Nucleoside triphosphate pyrophosphorylase (utp) | H2O + UTP -> H+ + Diphosphate + UMP | default | 3.6.1.8, 3.6.1.9 | I6J27_11520 or I6J27_13260 | -
NTD2: 5'-nucleotidase (UMP) | H2O + UMP -> Phosphate + Uridine | default | 3.1.3.5 | I6J27_03130 or I6J27_06895 | -
URIH: Uridine hydrolase | H2O + Uridine -> D-Ribose + Uracil | default | 3.2.2.3 | I6J27_08075 | -
UPPRT: Uracil phosphoribosyltransferase | 5-Phospho-alpha-D-ribose 1-diphosphate + Uracil -> Diphosphate + UMP | default | 2.4.2.9 | I6J27_09985 or I6J27_13355 | -
UMPK: UMP kinase | ATP + UMP <-> ADP + UDP | default | 2.7.4.14, 2.7.4.22, 2.7.4.4 | I6J27_07895 and I6J27_09255 | -
RNTR4: Ribonucleoside triphosphate reductase  UTP | Reduced thioredoxin + UTP -> DUTP + H2O + Oxidized thioredoxin | default | 1.17.4.2 | I6J27_00475 or I6J27_05520 | -
NTD4: 5'-nucleotidase (CMP) | CMP + H2O -> Cytidine + Phosphate | default | 3.1.3.5, 3.1.3.91 | I6J27_06895 | -
CYTDH: Cytidine hydrolase | Cytidine + H2O -> Cytosine + D-Ribose | default | 3.2.2.3, 3.2.2.8 | I6J27_08075 | -
CSND: Cytosine deaminase | Cytosine + H2O + H+ -> Ammonium + Uracil | default | 3.5.4.1 | I6J27_02250 | -
OMPDC: Orotidine-5'-phosphate decarboxylase | H+ + Orotidine 5'-phosphate -> CO2 + UMP | default | 4.1.1.23 | I6J27_09960 | -
ORPT: Orotate phosphoribosyltransferase | Orotidine 5'-phosphate + Diphosphate <-> Orotate + 5-Phospho-alpha-D-ribose 1-diphosphate | default | 2.4.2.10 | I6J27_04650 | -
RNDR4: Ribonucleoside-diphosphate reductase (UDP) | Reduced thioredoxin + UDP -> DUDP + H2O + Oxidized thioredoxin | default | 1.17.4.1 | I6J27_03315 or I6J27_03920 or I6J27_05520 or I6J27_06145 or I6J27_06155 or (I6J27_05525 and I6J27_05535) or (I6J27_05525 and I6J27_06145) | -

Genes: I6J27_09980, I6J27_09965, I6J27_09970, I6J27_02250, I6J27_07040, I6J27_08075, I6J27_09255, I6J27_04460, I6J27_09975, I6J27_12615, I6J27_08610, I6J27_11520, I6J27_06250, I6J27_03130, I6J27_06895, I6J27_12565, I6J27_05600, I6J27_10070, I6J27_13260, I6J27_09960, I6J27_04650, I6J27_03315, I6J27_03920, I6J27_05520, I6J27_06155, I6J27_05525, I6J27_05535, I6J27_06145, I6J27_00475, I6J27_12110, I6J27_08120, I6J27_07895, I6J27_09985, I6J27_13355